Reaction: H2O + N-Succinyl-L-methionine <-> L-Methionine + Succinate (SABIO-RK)
MetaNetX Reaction: MNXR133963

Geobacillus kaustophilus: In linear amides (EC 3.5.1), GK0924 (Q5L1H1). Source: Evolution of enzymatic activities in the enolase superfamily: N-succinylamino acid racemase and a new pathway for the irreversible conversion of D- to L-amino acids (PMID 16584181).
  H2O + N-Succinyl-L-methionine => L-Methionine + Succinate; recombinant; pH 7.4, 25 °C; kcat/Km(N-Succinyl-L-methionine) 2.1e+04 ± 3000 M^-1 s^-1, Km(N-Succinyl-L-methionine) 0.18 ± 0.02 M, kcat 3.8 ± 0.2 s^-1